A pathway curated in 15 organisms.

Members:
- 4-trimethylaminobutyraldehyde dehydrogenase (EC 1.2.1.47, 1.2.1.3, 1.2.1.46, 1.2.1.19), 6 proteins: 4-(trimethylamino)butanal + NAD(+) + H2O = 4-(trimethylamino)butanoate + NADH + 2 H(+); an aldehyde + NAD(+) + H2O = a carboxylate + NADH + 2 H(+); 4-aminobutanal + NAD(+) + H2O = 4-aminobutanoate + NADH + 2 H(+); formaldehyde + NAD(+) + H2O = formate + NADH + 2 H(+); acetaldehyde + NAD(+) + H2O = acetate + NADH + 2 H(+); imidazole-4-acetaldehyde + NAD(+) + H2O = imidazole-4-acetate + NADH + 2 H(+); acrolein + NAD(+) + H2O = acrylate + NADH + 2 H(+); (5-hydroxyindol-3-yl)acetaldehyde + NAD(+) + H2O = (5-hydroxyindol-3-yl)acetate + NADH + 2 H(+); 3,4-dihydroxyphenylacetaldehyde + NAD(+) + H2O = 3,4-dihydroxyphenylacetate + NADH + 2 H(+); spermine monoaldehyde + NAD(+) + H2O = N-(2-carboxyethyl)spermidine + NADH + 2 H(+); propanal + NAD(+) + H2O = propanoate + NADH + 2 H(+); butanal + NAD(+) + H2O = butanoate + NADH + 2 H(+); pentanal + NAD(+) + H2O = pentanoate + NADH + 2 H(+); hexanal + NAD(+) + H2O = hexanoate + NADH + 2 H(+)
- Trimethyllysine dioxygenase, mitochondrial (EC 1.14.11.8), 5 proteins: N(6),N(6),N(6)-trimethyl-L-lysine + 2-oxoglutarate + O2 = (3S)-3-hydroxy-N(6),N(6),N(6)-trimethyl-L-lysine + succinate + CO2
- Gamma-butyrobetaine dioxygenase (EC 1.14.11.1), 5 proteins: 4-(trimethylamino)butanoate + 2-oxoglutarate + O2 = carnitine + succinate + CO2
- 4-trimethylaminobutyraldehyde dehydrogenase (EC 1.2.1.47, 1.2.1.3), 2 proteins: 4-(trimethylamino)butanal + NAD(+) + H2O = 4-(trimethylamino)butanoate + NADH + 2 H(+); an aldehyde + NAD(+) + H2O = a carboxylate + NADH + 2 H(+)
- Probable gamma-butyrobetaine dioxygenase (EC 1.14.11.1), 2 proteins: 4-(trimethylamino)butanoate + 2-oxoglutarate + O2 = carnitine + succinate + CO2
- Trimethyllysine dioxygenase (EC 1.14.11.8), 2 proteins: N(6),N(6),N(6)-trimethyl-L-lysine + 2-oxoglutarate + O2 = (3S)-3-hydroxy-N(6),N(6),N(6)-trimethyl-L-lysine + succinate + CO2
- 4-trimethylaminobutyraldehyde dehydrogenase A (EC 1.2.1.47, 1.2.1.3), 1 protein: 4-(trimethylamino)butanal + NAD(+) + H2O = 4-(trimethylamino)butanoate + NADH + 2 H(+); an aldehyde + NAD(+) + H2O = a carboxylate + NADH + 2 H(+)
- 4-trimethylaminobutyraldehyde dehydrogenase B (EC 1.2.1.47, 1.2.1.3), 1 protein: 4-(trimethylamino)butanal + NAD(+) + H2O = 4-(trimethylamino)butanoate + NADH + 2 H(+); an aldehyde + NAD(+) + H2O = a carboxylate + NADH + 2 H(+)

Pathway: carnitine biosynthesis (amine and polyamine biosynthesis).
